Reaction: (2E,6Z,9Z,12Z)-octadecatetraenoyl-CoA (MNXM744418) = 3,6,9,12-Octadecatetraenoyl Coenzyme A (MNXM744440)
Mass and charge balanced.

The same reaction in each source database:
- BiGG: 2,6,9,12-Octadecatetraenoyl Coenzyme A = 3,6,9,12-Octadecatetraenoyl Coenzyme A

Names: Isomerization of (C18:4), Mitochondrial; Isomerization (C18:4), Peroxisomal

Source identifiers: BiGG FAOXC184m, BiGG FAOXC184x
MetaNetX MNXR157377
